OR3A1: pathway-derived functional interactions
Reactome functional interaction network. Organism: Homo sapiens.

OR3A1 is functionally linked, without direction, to [same complex, shared input] GNAL, GNB1, GNG13.